LGR5: pathway-derived functional interactions
Reactome functional interaction network. Organism: Homo sapiens.

- LGR5 acts on [catalysis, shared input] RPS27A, UBA52, UBB, UBC.
- LGR5 is acted on by [expression control] JUN, JUNB, JUND, TAL1.
- LGR5 is functionally linked, without direction, to [same complex, shared input] RNF43, RSPO1, RSPO2, RSPO3, RSPO4, ZNRF3.